Pathway: purine nucleoside salvage
Organism: Plasmodium cynomolgi (strain B)

Class: Purine metabolism

Member: Adenosine deaminase, gene ADA, UniProt K6UCV4, EC 3.5.4.4, 3.5.4.31
  adenosine + H2O + H(+) = inosine + NH4(+) [RHEA:24408] PMID:19728741
  S-methyl-5'-thioadenosine + H2O + H(+) = S-methyl-5'-thioinosine + NH4(+) [RHEA:25025] PMID:19728741
  Cofactors: Zn(2+)
  Regulation: Inhibited by coformycin and methylthiocoformycin (MT-coformycin).
  Evidence for the pathway: curator inference (PMID:19728741)
